# solute carrier family 6 (neurotransmitter transporter, GABA) member 11
KEGG ortholog K05044
Symbol: SLC6A11, GAT3

[Pathways]
* Neuroactive ligand signaling (map04082)
* Synaptic vesicle cycle (map04721)
* GABAergic synapse (map04727)

[Functional classification]
* KEGG Orthology (KO) > Brite Hierarchies > Protein families: signaling and cellular processes > Transporters
* Transporters > Solute carrier family (SLC) > SLC6: Sodium- and chloride-dependent neurotransmitter transporter

[Genes in model organisms]
* Homo sapiens (human): SLC6A11
* Mus musculus (house mouse): Slc6a11
* Rattus norvegicus (rat): Slc6a11
* Danio rerio (zebrafish): slc6a11b

[Cross-references]
* GO: 0005332
* TC: 2.A.22.3.7 2.A.22.3.9

[References]
* Borden LA et al. Cloning of the human homologue of the GABA transporter GAT-3 and identification of a novel inhibitor with selectivity for this site. Receptors Channels 2:207-13 (1994) PMID:7874447
* Conti F et al. GABA transporters in the mammalian cerebral cortex: localization, development and pathological implications. Brain Res Brain Res Rev 45:196-212 (2004) doi:10.1016/j.brainresrev.2004.03.003
